# RetS (Regulator of Exopolysaccharide and Type III Secretion) RtsM (retS, PA4856); also called rtsM

Organism: Pseudomonas aeruginosa PAO1
Location: Cytoplasmic Membrane
General function: phosphorelay signal transduction system, phosphorylation, signal transduction
Specific function: transferase activity, transferring phosphorus-containing groups, signal transducer activity, phosphorelay sensor kinase activity